Regulated entity: PGR
Type: protein
Organism: Homo sapiens
Identifier: P06401
Protein name: Progesterone receptor

Curated causal relations that act on it:
NCOA1 (Nuclear receptor coactivator 1) up-regulates PGR (indirect).
  Evidence (PMID 10449719; Homo sapiens): Progesterone receptor (pr) functions as a transcription factor that modulates the transcription of target genes in response to progesterone and other signals. The transcriptional activity of pr requires the involvement of coactivators such as steroid receptor coactivator-1 (src-1).

tibolone (chemical) up-regulates the activity of PGR by chemical activation.
  Evidence (PMID 19464167; Homo sapiens): In this study, we have assessed the potential hormonal profile of tibolone and its primary metabolites on all human steroid receptors (PR, AR, GR, MR, ERα and ERβ) using HeLa or PC3 cells stably transfected with a given receptor and a luciferase reporter gene. We show that tibolone and its ∆ 4 -isomer predominantly bind and activate PR and AR whereas 3α and 3β-OH-tibolone predominantly bind and activate ERα (Table 1).

NCOR2 (Nuclear receptor corepressor 2) down-regulates PGR by acetylation.
  Evidence (PMID 12771131; Homo sapiens, breast cancer cell, prostate gland cancer cell): In this study we assessed the effect of smrt and dax-1 on ar and pr activity in the presence of both agonists and partial antagonists. We show that smrt and dax-1 repress agonist-dependent activity of both receptors, and the mechanism of repression includes disruption of the receptor dimer interactions rather than recruitment of histone deacetylases.

CDK2 (Cyclin-dependent kinase 2) down-regulates PGR by phosphorylation at Ser294 (APMAPGRsPLATTVM).
  Evidence (PMID 10655479; Homo sapiens, breast cancer cell): Phosphorylation of human progesterone receptors at serine-294 by mitogen-activated protein kinase signals their degradation by the 26s proteasome

ERK1/2 (protein family: MAPK3, MAPK1) down-regulates PGR by phosphorylation.
  Evidence (PMID 10655479; Homo sapiens, breast cancer cell; inferred from 70% family members): Specifically, down-regulation of mature prs occurs by a mechanism in which ligand binding activates pr phosphorylation by mapks at a unique serine residue, which then targets the receptors for degradation.

GSK3B (Glycogen synthase kinase-3 beta) destabilizes PGR by phosphorylation at Ser554 (PDSEASQsPQYSFES).
  Evidence (PMID 23880761; Homo sapiens): Here, we have found that glycogen synthase kinase (GSK)-3β phosphorylation of progesterone receptor-A (PR-A) facilitates its ubiquitination. GSK-3β-mediated phosphorylation of serine 390 in PR-A regulates its subsequent ubiquitination and protein stability.

Gbeta (protein family: GNB5, GNB3, GNB1, GNB2, GNB4) down-regulates PGR by phosphorylation.
  Evidence (PMID 10655479; Homo sapiens, breast cancer cell; inferred from 70% family members): Specifically, down-regulation of mature prs occurs by a mechanism in which ligand binding activates pr phosphorylation by mapks at a unique serine residue, which then targets the receptors for degradation.

MAPK1 (Mitogen-activated protein kinase 1) down-regulates PGR by phosphorylation at Ser294 (APMAPGRsPLATTVM).
  Evidence (PMID 10655479; Homo sapiens, breast cancer cell): Phosphorylation of human progesterone receptors at serine-294 by mitogen-activated protein kinase signals their degradation by the 26s proteasome

MAPK3 (Mitogen-activated protein kinase 3) down-regulates PGR by phosphorylation at Ser294 (APMAPGRsPLATTVM).
  Evidence (PMID 10655479; Homo sapiens, breast cancer cell): Specifically, down-regulation of mature prs occurs by a mechanism in which ligand binding activates pr phosphorylation by mapks at a unique serine residue, which then targets the receptors for degradation.

ESR1 (Estrogen receptor) represses the expression of PGR by transcriptional regulation (indirect).
  Evidence (PMID 11000528; Homo sapiens): We observed the transcriptional inhibition of the progesterone and glucocorticoid receptors when eralpha was cotransfected

CDK2 (Cyclin-dependent kinase 2) acts, with unknown effect, on PGR by phosphorylation at Ser213 (SGAPVKPsPQAAAVE), Ser676 (LSQRFTFsPGQDIQL), Ser25 (PPSPEVGsPLLCRPA), Thr430 (PPLPPRAtPSRPGEA), Ser554 (PDSEASQsPQYSFES), Ser20 (HVAGGPPsPEVGSPL).
  Evidence (PMID 11110801; Homo sapiens): In vitro phosphorylation of pr with cdk2 has revealed five additional in vitro cdk2 phosphorylation sites: ser(25), ser(213), thr(430), ser(554), and ser(676).

CSNK2A1 (Casein kinase II subunit alpha) acts, with unknown effect, on PGR by phosphorylation at Ser81 (TQDQQSLsDVEGAYS).
  Evidence (PMID 7983041; in vitro): Although human PR contains 11 potential CKII consensus sequences, CKII in vitro phosphorylated purified PR-B only at Ser81 suggesting that this may be an authentic site for CKII in vivo.